# The Helically Folded Ionic Nanopores (HF-INP) Family (TC 1.D.324)

Transporter Classification Database family. Class 1: Channels/Pores; subclass 1.D: Non-Ribosomally Synthesized Channels.

The Helically Folded Ionic Nanopores (HF-INP) Family Zhang et al. 2024 designed and synthesized a series of helically folded nanopores by employing a quinoline-oxadiazole structural sequence to finely replicate the pentahydrate structure of sodium ions. These nanopores achieve sodium transmembrane permeation with ion selectivity at the level of natural sodium channels, as observed in rationally designed nanopores with Na+/K+ ion selectivity ratio of up to 20.4. Slight structural variations in nanopore structures switch ion transport modes between the channel and carrier. Compared to the carrier mode, the channel mode not only transports ions faster but also has higher ion selectivity during transmembrane conduction, illustrating that the trade-off phenomenon between ion selectivity and transport activity does not occur between the two transport modes of channel and carrier. At the same time, the spatial position and numbers of coordination sites are crucial for the sodium ion selectivity of the nanopores. Moreover, a carrier (M1) is superior to the commercial Na+ carrier ETH2120, especially in terms of Na+/K+ ion selectivity, thus being a potentially practical Na+ carrier. This study provides a new paradigm on the rational design of sodium-specific synthetic nanopores (Zhang et al. 2024).